MNXR131551: reaction in the MetaNetX namespace

Reaction: Unknown + diphosphate = farnesyl diphosphate
Not balanced or not checked.
Compounds:
- Unknown (MNXM1104963; sabiorkM:7)
- diphosphate (MNXM11; chebi:33019), HO7P2, charge -3, SMILES [H]OP(=O)([O-])OP(=O)([O-])[O-]
- farnesyl diphosphate (MNXM1363834; chebi:50277), C15H28O7P2, charge 0, SMILES CC(C)=CCCC(C)=CCCC(C)=CCOP(=O)(O)OP(=O)(O)O
EC numbers: 4.2.3

The same reaction in each source database:
- SABIO-RK 12866: trans,trans-Farnesyl diphosphate = Unknown + Diphosphate
